EC 2.4.1.102: beta-1,3-galactosyl-O-glycosyl-glycoprotein beta-1,6-N-acetylglucosaminyltransferase (BRENDA) (part 3 of 5)
Reaction: UDP-N-acetyl-alpha-D-glucosamine + beta-D-galactosyl-(1->3)-N-acetyl-alpha-D-galactosaminyl-R = UDP + beta-D-galactosyl-(1->3)-[N-acetyl-beta-D-glucosaminyl-(1->6)]-N-acetyl-alpha-D-galactosaminyl-R
Application in Homo sapiens: molecular biology (beta-D-galactosyl-1,3-N-acetyl-D-galactosaminyl-p-nitrophenyl and other nitrophenyl-sugar-derivatives are useful as specific inhibitors and as affinity label) [Toki 1994]; medicine (good drug targets for the treatment of inflammatory disorders and other pathologies involving selectins) [Prorok-Hamon 2005]; medicine (the results reveal a rationale towards a specific treatment of diabetic retinopathy, based on the inhibition of core 2 GlcNAc-T activity and/or the blockage of cognate glycans) [Ben-Mahmud 2006]; medicine (core2GnT is an extremely useful prognostic marker for prostate cancer progression) [Hagisawa 2005]; medicine (C2GnT-1 may be a candidate of therapeutic target for the inhibition of infiltration of leukemia cells) [Kikuchi 2005]; medicine (biomarker for aggressive potential of testicular germ cell tumor) [Hatakeyama 2010]; diagnostics (GCNT1 expression in prostate biopsy specimen is a significant and independent predictor of recurrence after radical prostatectomy, which can be used in pre-treatment decision making for the patient) [Sato 2016]; medicine (GCNT1 expression in prostate biopsy specimen is a significant and independent predictor of recurrence after radical prostatectomy, which can be used in pre-treatment decision making for the patient) [Sato 2016]; diagnostics (possible role of GCNT3 gene expression as prognostic marker in colon cancer. Low CNT3 expression is a promising prognostic biomarker for colon cancer that could be used to identify early-stage colon cancer patients at high risk of relapse. The enzyme might also constitute a biomarker to monitor tumour response to chemotherapy in cancer patients) [Gonzalez-Vallinas 2015]; medicine (clinical relevance of the differential expression of the glycosyltransferase gene GCNT3 in colon cancer, clinicopathological parameters, overview) [Gonzalez-Vallinas 2015]; diagnostics (C2GnT1 might become a prognostic factor for endometrial carcinoma. Patients with C2GnT1 overexpression show significantly shorter survival, multivariable analysis also indicate that 2GnT1 overexpression is an independent prognostic factor) [Miyamoto 2013]; diagnostics (detection of core2 beta-1,6-N-acetylglucosaminyltransferase in post-digital rectal examination urine is a reliable indicator for extracapsular extension of prostate cancer. The number of GCNT1-positive cases is significantly lower in cases of organ-confined disease than in cases of extracapsular extension. GCNT1-negative tumors are a associated with significantly better prostate-specific antigen (PSA)-free survival compared with GCNT1-positive tumors. Multivariate analysis reveals that detection of GCNT1 expression is an independent risk factor for prostate-specific antigen recurrence) [Kojima 2015]
Application in Homo sapiens: medicine (GCNT3 is a potential molecular target in melanoma therapeutics through abrogation of the S100A8/A9-MCAM axis) [Sumardika 2018]; diagnostics (GCNT3 might be an essential glycosylation-related molecule in colorectal cancer and epithelial ovarian cancer progression, with potential interest as a predictive biomarker of response to chemotherapy. GCNT3 high-expressing Stage III-IV EOC patients have better response to conventional treatment and clinical outcome. Clinical relevance of GCNT3 expression in epithelial ovarian cancer (EOC), role of GCNT3 as a biomarker for cancer patients, overview) [Fernandez 2018]
Names used in Homo sapiens: core 6-beta-GlcNAc-T [Kuhns 1993]; core 2 beta6-GalNAc-transferase, EC 2.4.1.102, exists in 2 types, type L and type M, the latter shows an additional core 4 beta6-GalNAc transferase activity [Vavasseur 1995]; cf. EC 2.4.1.146-148 [Vavasseur 1995]; C2GnT [Beum 1999, Beum 2005, Brockhausen 2009]; core 2 beta1,6 N-acetylglucosaminyltransferase [Beum 2005]; C2GnT1 [Yang 2003, Julien 2007, Miyamoto 2013]; core 2 beta6-N-acetylglucosaminyltransferase [Yang 2003]; C2GnT-I [Prorok-Hamon 2005]; core2 beta(1,6)-N-acetyglucosaminyltransferase-I [Prorok-Hamon 2005]; core 2 beta-1,6-N-acetylglucosaminyltransferase [Ben-Mahmud 2006]; core 2 GlcNAc-T [Ben-Mahmud 2006]; core 2 beta1,6-N-acetylglucosaminyltransferase [Hagisawa 2005]; core2GnT [Hagisawa 2005]; core 2 beta1,6 N-acetylglucosaminyltransferase-I [Falkenberg 2007]; core 2 N-acetylglucosaminyltransferase [Valenzuela 2007]; core 2 beta6-GlcNAc-transferase [Brockhausen 2009]; C2GnT-1 [Hatakeyama 2010]; core 2 N-acetylglucosaminyltransferase-1 [Hatakeyama 2010]; core 2 beta-1, 6-N-acetylglucosaminyltransferase-1 [Sato 2016]; GCNT1 [Sato 2016, Kojima 2015, Mardahl 2016]; core 2 beta-1,6 N-acetylglucosaminyltransferase [Rao 2016]; gcnt3 [Rao 2016, Gonzalez-Vallinas 2015, Sumardika 2018, Fernandez 2018, Liu 2020]; c2GnT-M [Gonzalez-Vallinas 2015, Petrosyan 2015, Fernandez 2018]; mucin-type core 2 1,6-N-acetylglucosaminyltransferase enzyme [Gonzalez-Vallinas 2015, Fernandez 2018]; core 2 beta1,6-N-acetylglucosaminyl transferase 1 [Miyamoto 2013]; Core 2 N-acetylglucosaminyltransferase 2/M [Petrosyan 2015]; core 2 N-acetylglucosaminyltransferase M [Petrosyan 2015]; beta1,6-N-acetylglucosaminyltransferase [Liu 2015]; C2 beta6GnT1 [Liu 2015]; core 2 beta1,6-N-acetylglucosaminyltransferase I [Liu 2015]; core2 beta-1,6-N-acetylglucosaminyltransferase [Kojima 2015]; core2 beta-1,6-N-acetylglucosaminyltransferase-1 [Kojima 2015]; GnT-III [Tseng 2017]; C2GlcNAcT-I [Mardahl 2016]; core 2 beta1,6-N-acetylglucosaminyltransferase-I [Mardahl 2016]; beta-1,3-galactosyl-O-glycosyl-glycoprotein beta-1,6-N-acetylglucosaminyltransferase 3 [Sumardika 2018]; see also EC 2.4.1.150 [Fernandez 2018, Liu 2020]; 2beta-1,6-acetylglucosaminyltransferase [Liu 2020]; C2/4GnT [Liu 2020]; C24GNT [Liu 2020]; C2GnT2 [Liu 2020]; C2GNTM [Liu 2020]; core 2beta-1,6-acetylglucosaminyltransferase [Liu 2020]; GNTM [Liu 2020]
Specific activity (µmol/min/mg) in Homo sapiens: additional information [Toki 1997]
pH Optimum in Homo sapiens: 7 [Toki 1997]

Protein in Mus musculus: studied in [Oehrlein 1993, Kuhns 1993, Zeng 1997, Koya 1999, Yen 2003, Merzaban 2005, Cabrera 2006, Nagaraj 2008, Schroeter 2012]; inducible by cytokines IL-4, and IL-12/STAT4 [Lim 2001]; recombinant [Pak 2006]; Gcnt3 (Q5JCT0) [Hashimoto 2007, Stone 2009]; C2GlcNAcT-I deficient mice [Wang 2009]; Gcnt1 (Q09324) [Wang 2008, Pak 2011]; Gcnt3 (Q5JCT0) (LSL-KrasG12D/+ and p48Cre/+ mice) [Rao 2016]; Gcnt1 (Q09324) (leukocyte-type isoform C2GnT-1, gene Gcnt1) [Tvaroska 2013]
Reaction and mechanism in Mus musculus: UDP-N-acetyl-alpha-D-glucosamine + O3-[beta-D-galactosyl-(1->3)-N-acetyl-alpha-D-galactosaminyl]-L-seryl/threonyl-[protein] = UDP + O3-{beta-D-galactosyl-(1->3)-[N-acetyl-beta-D-glucosaminyl-(1->6)]-N-acetyl-alpha-D-galactosaminyl}-L-seryl/threonyl-[protein] (C2GnT operates through an inverting mechanism following a SN2-like reaction in which the enzyme provides a catalytic base that activates the nucleophile (in C2GnT, this is the C6 hydroxyl group from a GalNAc residue) to displace the uridine 5'-diphosphate (UDP) leaving group from the UDP-GlcNAc donor in a concerted process. It is assumed that C2GnT follows the ordered bi-bi catalytic mechanism with the UDP-GlcNAc bindings first, followed by the disaccharide acceptor binding over the nucleotide sugar. Reaction mechanism, quantum mechanical/molecular modeling, overview) [Tvaroska 2013]
Natural substrates and products in Mus musculus: UDP-N-acetyl-D-glucosamine + beta-D-galactosyl-1,3-N-acetyl-D-galactosaminyl-R -> UDP + beta-D-galactosyl-1,3-(N-acetyl-beta-D-glucosaminyl-1,6)-N-acetyl-D-galactosaminyl-R (involved in biosynthesis of O-glycans core class 2) [Kuhns 1993, Koya 1999]; enzyme is developmentally regulated, increased activity in hearts of diabetic organisms, regulation by hyperglycemia and insulin [Koya 1999]; UDP-N-acetyl-D-glucosamine + beta-D-galactosyl-1,3-N-acetyl-D-galactosaminyl-R -> UDP + beta-D-galactosyl-1,3-(N-acetyl-beta-D-glucosaminyl-1,6)-N-acetyl-D-galactosaminyl-R (involved in regulation of downstream intracellular signal transduction pathways) [Koya 1999, Lim 2001]; UDP-N-acetyl-D-glucosamine + beta-D-galactosyl-1,3-N-acetyl-D-galactosaminyl-R -> UDP + beta-D-galactosyl-1,3-(N-acetyl-beta-D-glucosaminyl-1,6)-N-acetyl-D-galactosaminyl-R (involved in the development of cardiomyopathy) [Koya 1999]; UDP-N-acetyl-D-glucosamine + beta-D-galactosyl-1,3-N-acetyl-D-galactosaminyl-R -> UDP + beta-D-galactosyl-1,3-(N-acetyl-beta-D-glucosaminyl-1,6)-N-acetyl-D-galactosaminyl-R (increased activity during E- and P-selectin ligand biosynthesis) [Lim 2001]; multiple C2GlcNAcT enzymes can contribute to P-selectin ligand formation and may cooperate with C2GlcNAcT-I in the control of CD8 T cell trafficking [Merzaban 2005]; haploinsufficiency of C2GnT-I glycosyltransferase renders T lymphoma cells resistant to cell death [Cabrera 2006]; UDP-N-acetyl-alpha-D-glucosamine + beta-D-galactosyl-(1->3)-N-acetyl-alpha-D-galactosaminyl-R -> UDP + beta-D-galactosyl-(1->3)-[N-acetyl-beta-D-glucosaminyl-(1->6)]-N-acetyl-alpha-D-galactosaminyl-R [Tvaroska 2013]
Substrates and products in Mus musculus: UDP-N-acetyl-D-glucosamine + beta-D-galactosyl-1,3-N-acetyl-D-galactosaminyl-(CH2)8CO2Me -> UDP + beta-D-galactosyl-1,3-(N-acetyl-beta-D-glucosaminyl-1,6)-N-acetyl-D-galactosaminyl-(CH2)8CO2Me (synthetic disaccharide) [Oehrlein 1993]; UDP-N-acetyl-alpha-D-glucosamine + beta-D-galactosyl-1,3-N-acetyl-alpha-D-galactosaminyl-benzyl -> UDP + beta-D-galactosyl-1,3-(N-acetyl-beta-D-glucosaminyl-1,6)-N-acetyl-D- galactosaminyl-benzyl [Kuhns 1993]; UDP-N-acetyl-D-glucosamine + 3-deoxy-beta-D-galactosyl-1,3-N-acetyl-D-galactosaminyl-benzyl -> UDP + 3-deoxy-beta-D-galactosyl-1,3-(N-acetyl-beta-D-glucosaminyl-1,6)-N-acetyl-D-galactosaminyl-benzyl [Kuhns 1993]; UDP-N-acetyl-D-glucosamine + 4-deoxy-beta-D-galactosyl-1,3-N-acetyl-D-galactosaminyl-benzyl -> UDP + 4-deoxy-beta-D-galactosyl-1,3-(N-acetyl-beta-D-glucosaminyl-1,6)-N-acetyl-D-galactosaminyl-benzyl [Kuhns 1993]; UDP-N-acetyl-D-glucosamine + beta-D-galactosyl-1,3-(6-deoxy)-N-acetyl-D-galactosaminyl-benzyl -> ? (at high concentration inhibitory) [Kuhns 1993]; UDP-N-acetyl-D-glucosamine + beta-D-galactosyl-1,3-N-acetyl-D-galactosaminyl-benzyl -> UDP + beta-D-galactosyl-1,3-(N-acetyl-beta-D-glucosaminyl-1,6)-N-acetyl-D-galactosaminyl-benzyl (requirement for the 4- and 6-hydroxyls of N-acetyl-galactosamine and the hydroxyl of galactose in the acceptor substrate) [Kuhns 1993]; UDP-N-acetyl-D-glucosamine + beta-D-galactosyl-1,3-N-acetyl-D-galactosaminyl-R -> UDP + beta-D-galactosyl-1,3-(N-acetyl-beta-D-glucosaminyl-1,6)-N-acetyl-D-galactosaminyl-R (product: i.e. core class 2) [Kuhns 1993]; UDP-N-acetyl-D-glucosamine + asialofetuin -> ? [Zeng 1997]; UDP-N-acetyl-D-glucosamine + asialoglycophorin A -> ? (best substrate) [Zeng 1997]; UDP-N-acetyl-D-glucosamine + beta-D-galactosyl-1,3-N-acetyl-D-galactosaminyl-R -> UDP + beta-D-galactosyl-1,3-(N-acetyl-beta-D-glucosaminyl-1,6)-N-acetyl-D-galactosaminyl-R (highly specific for both substrates; product: i.e. core class 2) [Zeng 1997]; UDP-N-acetyl-D-glucosamine + beta-D-galactosyl-1,3-N-acetyl-D-galactosaminyl-R -> UDP + beta-D-galactosyl-1,3-(N-acetyl-beta-D-glucosaminyl-1,6)-N-acetyl-D-galactosaminyl-R (i.e. core class 1, R: polypeptide; product: i.e. core class 2) [Zeng 1997]; UDP-N-acetyl-D-glucosamine + beta-D-galactosyl-1,3-N-acetyl-D-galactosaminyl-R -> UDP + beta-D-galactosyl-1,3-(N-acetyl-beta-D-glucosaminyl-1,6)-N-acetyl-D-galactosaminyl-R [Koya 1999, Lim 2001]; UDP-N-acetyl-D-glucosamine + p-nitrophenyl 2-acetamido-2-deoxy-3-O-(beta-D-galactopyranosyl)-alpha-D-galactopyranoside -> ? [Lim 2001]
Substrates and products in Mus musculus: UDP-N-acetyl-D-glucosamine + Galbeta(1-3)GalNAcalpha-p-nitrophenol -> UDP + ? [Yen 2003]; UDP-N-acetyl-D-glucosamine + Galbeta1,3GalNAc-O-p-nitrophenyl -> ? [Cabrera 2006]; UDP-N-acetyl-D-glucosamine + Galbeta1-3GalNAcalpha-4-nitrophenyl -> ? [Pak 2011]; UDP-N-acetyl-alpha-D-glucosamine + beta-D-galactosyl-(1->3)-N-acetyl-alpha-D-galactosaminyl-R -> UDP + beta-D-galactosyl-(1->3)-[N-acetyl-beta-D-glucosaminyl-(1->6)]-N-acetyl-alpha-D-galactosaminyl-R [Rao 2016]; the isozyme exhibits exclusive core 2 acceptor specificity. C2GnT operates through an inverting mechanism [Tvaroska 2013]
Metals and ions in Mus musculus: stimulation by divalent cations [Kuhns 1993]; Mg2+ (activation) [Zeng 1997]; metal ion-independent enzyme. The enzyme does not contain the metal-ion-binding DXD pattern typical for inverting glycosyltransferases with the GT-A fold [Tvaroska 2013]
Activators (+) in Mus musculus: cytokines (induction by IL-4 and IL-12/STAT4) [Lim 2001]; no induction by Ag+ [Lim 2001]
Inhibitors (-) in Mus musculus: beta-D-galactosyl-1,3-(6-deoxy)-N-acetyl-D-galactosaminyl-benzyl (high concentration) [Kuhns 1993]; Cu2+ [Kuhns 1993]; Mn2+ (slight inhibition) [Zeng 1997]; Zn2+ [Zeng 1997]; the mutant enzyme C217S is insensitive to DTNB, iodoacetamide, NEM, HgCl2 and ZnCl2 [Yen 2003]; UDP (competitive inhibition versus donor substrate, wild-type enzyme and mutant enzyme C217S) [Yen 2003]; UDP [Pak 2011]; UMP [Pak 2011]; uridine [Pak 2011]; talniflumate (selectively binds to enzyme GCNT3 via three notable hydrogen bonds between talniflumate and GCNT3. Synthesis and in silico small molecular docking simulation, overview) [Rao 2016]
Ki in Mus musculus: 2 mM for beta-D-galactosyl-1,3-(6-deoxy)-N-acetyl-D-galactosaminyl-benzyl [Kuhns 1993]; 0.14 mM for UDP (wild-type enzyme) [Yen 2003]; 0.15 mM for UDP (mutant enzyme C217S) [Yen 2003]; 0.23 mM for UMP (mutant enzyme C217S, in 50 mM Tris (pH 7.5), at 37°C) [Pak 2011]; 0.26 mM for UDP (mutant enzyme C217S, in 50 mM Tris (pH 7.5), at 37°C) [Pak 2011]
KM in Mus musculus: 2 mM for beta-D-galactosyl-1,3-N-acetyl-alpha-D-galactosaminyl-benzyl [Kuhns 1993]; 2 mM for 3-deoxy-beta-D-galactosyl-1,3-N-acetyl-D-galactosaminyl-benzyl [Kuhns 1993]; 3.1 mM for 4-deoxy-beta-D-galactosyl-1,3-N-acetyl-D-galactosaminyl-benzyl [Kuhns 1993]; 12 mM for beta-D-galactosyl-1,3-(6-deoxy)-N-acetyl-D-galactosaminyl-benzyl [Kuhns 1993]; 0.11 mM for Galbeta(1-3)GalNAcalpha-p-nitrophenol (pH 6.7, 37°C, wild-type enzyme) [Yen 2003]; 0.13 mM for Galbeta(1-3)GalNAcalpha-p-nitrophenol (pH 6.7, 37°C, mutant enzyme C217S) [Yen 2003]; 1.1 mM for UDP-N-acetyl-D-glucosamine (pH 6.7, 37°C, wild-type enzyme) [Yen 2003]; 1.15 mM for UDP-N-acetyl-D-glucosamine (pH 6.7, 37°C, mutant enzyme C217S) [Yen 2003]; 2.8 mM for UDP-N-acetyl-D-glucosamine (mutant enzyme C217S, in 50 mM Tris (pH 7.5), at 37°C) [Pak 2011]
Specific activity in Mus musculus: overview: enzyme activities with several substrates [Kuhns 1993]; 8.2 µmol/min/mg (mutant enzyme C217S) [Yen 2003]; 9.2 µmol/min/mg (wild-type enzyme) [Yen 2003]
Function in Mus musculus: malfunction (in C2GlcNAc-TI deficient mice, decreased monocyte interactions, inhibition of monocyte recruitment, formation of small, macrophage-poor and collagen-rich atherosclerotic lesions) [Wang 2009]; physiological function (leukocyte recruitment to the arterial wall) [Wang 2009]; malfunction (C2GnT2 deficiency, impair of mucosal barrier, increase of susceptibility to colitis, reduced immunoglobulin abundance, loss of all core 4 O-glycan biosynthetic activity) [Stone 2009]; malfunction (C2GnT3 deficiency, reduced thyroxine levels in circulation) [Stone 2009]; physiological function (induces tumor-specific T-cell responses) [Nagaraj 2008]; metabolism (the enzyme is required for the generation of P-selectin) [Schroeter 2012]; malfunction (in mouse pancreatic cancer tumors, GCNT3 103fold upregulation is correlated with increased expression of mucins by 5-87fold. Inhibitor talniflumate alone and in combination with low-dose gefitinib reduced GCNT3 expression, leading to the disrupted production of mucins in vivo and in vitro. CRISPR GCNT3-KO leads to reduced cell viability and spheroid formation) [Rao 2016]; physiological function (the mucin-synthesizing core 2 beta-1,6 N-acetylglucosaminyltransferase (GCNT3/C2GNT) plays a significant role in mucin biosynthesis) [Rao 2016]; evolution (the enzyme belongs to the GT14 family) [Tvaroska 2013]; quantum mechanical/molecular modeling using enzyme crystal structures, PDB IDs 2GAK and 2GAM, as templates. C2GnT may occur in an open conformation, and a closed conformation. The location of the C2GnT-conserved Glu320 residue structurally corresponds to the catalytic base found in other glycosyltransferases with the GT-A fold. The enzyme-substrate system (C2GnT-UDP-GlcNAc-Galb1-3GalNAc ternary complex) consists of 379 amino acids, eight water molecules, donor, and acceptor, active site model [Tvaroska 2013]
Expression in Mus musculus: down-regulated (no expression in normal pancreatic tissue) [Nagaraj 2008]; down-regulated (activation-induced enzyme up-regulation under permissive (T helper type 1) conditions is strongly reduced by cyclosporin A) [Schroeter 2012]; up-regulated (interleukin-12 induces enzyme expression) [Schroeter 2012]; down-regulated (inhibitor talniflumate alone and in combination with low-dose gefitinib reduced GCNT3 expression, leading to the disrupted production of mucins in vivo and in vitro) [Rao 2016]
Localisation in Mus musculus: Golgi apparatus [Tvaroska 2013]
Source tissue in Mus musculus: kidney (commercial acetone powder) [Oehrlein 1993]; kidney [Kuhns 1993]; heart [Koya 1999]; T-lymphocyte (wild-type and transgenic CD4+ T cell lines, induction by cytokines IL-4, and IL-12/STAT4) [Lim 2001]; T-cell (CD8 T cell) [Merzaban 2005]; pancreas (Panc02 cells) [Nagaraj 2008]; pancreatic adenocarcinoma cell line [Nagaraj 2008]; culture condition:CD4+ cell [Schroeter 2012]; leukocyte [Pak 2011]; transcriptome analysis in pacreatic carcinomas and healthy tissues [Rao 2016]; pancreas [Rao 2016]; pancreatic cancer cell (genetically engineered Kras-driven mouse pancreatic tumors) [Rao 2016]; leukocyte (leukocyte-type isozyme) [Tvaroska 2013]
Post-translational modification in Mus musculus: glycoprotein (both Asn58 and Asn95 are glycosylated) [Yen 2003]
Variants in Mus musculus: construction of transgenic mice by microinjection of rat cDNA fused to a rat cardiac-specific promotor into pronuclei of fertilized FVB mouse eggs, overexpression and increase of enzyme activity in the heart leading to cardiac hypertrophy, elevated content of sialylated O-glycans, induction of c-fos expression, and phenotypic changes [Koya 1999]; C217S (Cys217 although not required for activity per se, represents the only thiol that causes enzyme inactivation when modified. KM-value for UDP-N-acetyl-D-glucosamine is about 5% higher than the wild-type value, the Km-value for Galbeta(1-3)GalNAcalpha-p-nitrophenol is about 20% higher than the wild-type value.Unlike the wild-type enzyme the mutant enzyme can be stored at 4°C for at least 3 months without any loss of activity. The mutant enzyme is insensitive to DTNB, iodoacetamide, NEM, HgCl2 and ZnCl2) [Yen 2003]; S158C (mutation reduces C2GnT activity but does not affect substrate specificity or enzyme dimerization. Mutation appears to result in haploinsufficiency of C2GnT activity. C2GnT-I haploinsufficiency is sufficient for loss of core 2 O-glycan expression and galectin-1 resistance) [Cabrera 2006]; fusion protein of major histocompatibility complex class II chaperone invariant chain and C2GnT, immunization with this construct leads to reduced growth of Panc02 pancreatic tumor cells [Nagaraj 2008]; C217S (the mutant is catalytically active) [Pak 2011]; K401A/C217S (inactive) [Pak 2011]; R378A/C217S (inactive) [Pak 2011]; R378A/K401A/C217S (inactive) [Pak 2011]; p48Cre/+-LSL-KrasG12D+รพ GEM with Kras mutations display significant dysregulation of EGF receptor and upregulation of mucin biosynthesis in PanIN lesions and pancreatic ductal adenocarcinoma, genotyping [Rao 2016]
Subunits in Mus musculus: in absence of dithiothreitol, one of the two free Cys residues (Cys217 and Cys235) is found to be engaged in an intermolecular bridge causing dimerization of the protein [Yen 2003]; dimer (the monomer units of the observed dimer C2GnT possesses the GT-A fold and are connected by a disulfide bond between the Cys235 residues, quantum mechanical/molecular modeling using enzyme crystal structures, PDB IDs 2GAK and 2GAM, as templates. The structure of C2GnT contains two regions; the first (38-121) is composed of alpha-helices. The second region, which corresponds to the catalytic domain (122-428), is an alpha/beta/alpha structure consisting of a central six-stranded mixed beta-sheet. Four disulfide bonds are found in each monomer (Cys151-Cys199, Cys372-Cys381, Cys59-Cys413, and Cys100-Cys172), the remaining Cys217 is unpaired and located in the donor binding site. C2GnT may occur in an open conformation, and a closed conformation. The location of the C2GnT-conserved Glu320 residue structurally corresponds to the catalytic base found in other glycosyltransferases with the GT-A fold) [Tvaroska 2013]
Storage in Mus musculus: mutant enzyme C217S can be stored at 4°C for at least 3 months without any loss of activity, wild-type enzyme loses about 95% of its activity after 4 weeks [Yen 2003]
Oxidation stability in Mus musculus: inactivation during storage may be caused by air oxidation and points to a requirement for inmodified thiols in the core protein [Yen 2003]
Crystal structure in Mus musculus: hanging drop vapor diffusion method, X-ray crystal structures of murine C2GnT-L in the absence and presence of the acceptor substrate Galbeta1,3GalNAc at 2.0 and 2.7 A resolution, respectively [Pak 2006]; C217S mutant in complex with UDP, hanging drop vapor diffusion method, using 24% (w/v) polyethylene glycol 4000, 0.1 M glycine (pH 9.0) and 0.6 M LiCl [Pak 2011]
Cloning in Mus musculus: overexpression in CHO cells as protein A-tagged fusion protein [Zeng 1997]; expression in PC12 cells [Koya 1999]; HH and BW5147 cells are transfected with either wild-type or mutant human C2GnT-I cDNA. Expression of C2GnT-I makes HH cells susceptible to galectin-1 [Cabrera 2006]; the recombinant protein generated by mC2GnT-M cDNA exhibits core 2, core 4, and blood group I enzyme activities with a ratio of 1.00:0.46:1.05 [Hashimoto 2007]; transfection into CD99 or mock transfectants [Wang 2008]; transfection in COS-7 cells [Nagaraj 2008]; mutant enzymes are expressed in HEK-293T cells [Pak 2011]; gene GCNT3 expression analysis in pancreatic cancer and in healthy pancreatic tissue, gene expression profiling and transcriptome analysis [Rao 2016]; gene Gcnt1 [Tvaroska 2013]
Purification in Mus musculus: single-step, affinity chromatography on UDP-hexanolamine Sepharose [Oehrlein 1993]; pilot scale, recombinant protein A-tagged enzyme, fluidized bed system [Zeng 1997]; recombinant [Pak 2006]; IgG-Sepharose bead chromatography [Pak 2011]
Application in Mus musculus: synthesis (chemical-enzymatic synthesis of sialyl-Lex-containing hexasaccharides found on O-linked glycoproteins, process involves several enzymes of the pathway) [Oehrlein 1993]
Names used in Mus musculus: core 2 N-acetylglucosaminyltransferase [Oehrlein 1993]; core 2 GlcNAc-T [Koya 1999]; core 2 beta-1,6-N-acetylglucosaminyltransferase [Lim 2001, Wang 2008]; core 2 beta1,6-N-acetylglucosaminyltransferase I [Yen 2003]; C2GlcNAcT-I [Merzaban 2005, Wang 2009, Schroeter 2012]; C2GlcNAcT-II [Merzaban 2005]; C2GlcNAcT-III [Merzaban 2005]; core 2 beta1,6-N-acetylglucosaminyltransferase [Merzaban 2005, Pak 2011, Tvaroska 2013]; c2GnT-M [Hashimoto 2007]; mucus-type core 2 beta1,6 N-acetylglucosaminyltransferase [Hashimoto 2007]; core2 1-6-N-glucosaminyltransferase-I [Wang 2009]; C2GnT [Wang 2008, Nagaraj 2008, Tvaroska 2013]; C2GnT2 [Stone 2009]; C2GnT3 [Stone 2009]; C4GnT [Stone 2009]; gcnt3 [Stone 2009, Rao 2016]; gcnt4 [Stone 2009]; core 2beta 1,6 N-acetylglucosaminyltransferase [Nagaraj 2008]; core 2 beta1,6-N-acetyl-glycosaminyltransferase [Schroeter 2012]; C2GnT-I [Pak 2011]; C2GnT-L [Pak 2011, Tvaroska 2013]; core 2 beta-1,6 N-acetylglucosaminyltransferase [Rao 2016]

References:
[Oehrlein 1993] Oehrlein, R.; Hindsgaul, O.; Palcic, M.M. Use of the core-2-N-acetylglucosaminyltransferase in the chemical-enzymic synthesis of a sialyl-LeX-containing hexasaccharide found on O-linked glycoproteins (1993), Carbohydr. Res., 244, 149-159.
[Kuhns 1993] Kuhns, W.; Rutz, V.; Paulsen, H.; Matta, K.L.; Baker, M.A.; Barner, M.; Granovsky, M.; Brockhausen, I. Processing O-glycan core 1, Galb1-3GalNAca-R. Specificities of core 2, UDP-GlcNAc: Galbeta1-3GalNAc-R(GlcNAc to GalNAc) beta6-N-acetylglucosaminyltransferase and CMP-sialic acid: Galbeta1-3GalNAc-R alpha3-sialyltransferase (1993), Glycoconjugate J., 10, 381-394.
[Vavasseur 1995] Vavasseur, F.; Yang, J.M.; Dole, K.; Paulsen, H.; Brockhausen, I. Synthesis of O-glycan core 3: characterization of UDP-GlcNAc:GalNAc-R beta3-N-acetyl-glucosaminyltransferase activity from colonic mucosal tissues and lack of the activity in human cancer cell lines (1995), Glycobiology, 5, 351-357.
[Toki 1994] Toki, D.; Granovsky, M.A.; Reck, F.; Kuhns, W.; Baker, M.A.; Matta, K.L.; Brockhausen, I. Inhibition of UDP-GlcNAc:Gal beta 1-3GalNAc-R (GlcNAc to GalNAc) beta 6-N-acetylglucosaminyltransferase from acute myeloid leukaemia cells by photoreactive nitrophenyl substrate derivatives (1994), Biochem. Biophys. Res. Commun., 198, 417-423.
[Zeng 1997] Zeng, S.; Dinter, A.; Eisenkratzer, D.; Biselli, M.; Wandrey, C.; Berger, E.G. Pilot scale expression and purification of soluble protein A tagged beta1,6N-acetylglucosaminyltransferase in CHO cells (1997), Biochem. Biophys. Res. Commun., 237, 653-658.
[Toki 1997] Toki, D.; Sarkar, M.; Yip, B.; Reck, F.; Joziasse, D.; Fukuda, M.; Schachter, H.; Brockhausen, I. Expression of stable human O-glycan core 2 beta-1,6-N-acetylglycosaminyltransferase in Sf9 insect cells (1997), Biochem. J., 325, 63-69.
[Beum 1999] Beum, P.V.; Singh, J.; Burdick, M.; Hollingsworth, M.A.; Cheng, P.W. Expression of core 2 beta-1,6-N-acetylglucosaminyltransferase in a human pancreatic cancer cell line results in altered expression of MUC1 tumor-associated epitopes (1999), J. Biol. Chem., 274, 24641-24648.
[Koya 1999] Koya, D.; Dennis, J.W.; Warren, C.E.; Takahara, N.; Schoen, F.J.; Nishio, Y.; Nakajima, T.; Lipes, M.A.; King, G.L. Overexpression of core 2 N-acetylglycosaminyltransferase enhances cytokine actions and induces hypertrophic myocardium in transgenic mice (1999), FASEB J., 13, 2329-2337.
[Lim 2001] Lim, Y.C.; Xie, H.; Come, C.E.; Alexander, S.I.; Grusby, M.J.; Lichtman, A.H.; Luscinskas, F.W. IL-12, STAT4-dependent up-regulation of CD4+ T cell core 2 beta-1,6-n-acetylglucosaminyltransferase, an enzyme essential for biosynthesis of P-selectin ligands (2001), J. Immunol., 167, 4476-4484.
[Beum 2005] Beum, P.V.; Basma, H.; Bastola, D.R.; Cheng, P.W. Mucin biosynthesis: upregulation of core 2 beta 1,6 N-acetylglucosaminyltransferase by retinoic acid and Th2 cytokines in a human airway epithelial cell line (2005), Am. J. Physiol., 288, L116-124.
[Yang 2003] Yang, X.; Qin, W.; Lehotay, M.; Toki, D.; Dennis, P.; Schutzbach, J.S.; Brockhausen, I. Soluble human core 2 beta6-N-acetylglucosaminyltransferase C2GnT1 requires its conserved cysteine residues for full activity (2003), Biochim. Biophys. Acta, 1648, 62-74.
[Yen 2003] Yen, T.Y.; Macher, B.A.; Bryson, S.; Chang, X.; Tvaroska, I.; Tse, R.; Takeshita, S.; Lew, A.M.; Datti, A. Highly conserved cysteines of mouse core 2 beta1,6-N-acetylglucosaminyltransferase I form a network of disulfide bonds and include a thiol that affects enzyme activity (2003), J. Biol. Chem., 278, 45864-45881.
[Merzaban 2005] Merzaban, J.S.; Zuccolo, J.; Corbel, S.Y.; Williams, M.J.; Ziltener, H.J. An alternate core 2 beta1,6-N-acetylglucosaminyltransferase selectively contributes to P-selectin ligand formation in activated CD8 T cells (2005), J. Immunol., 174, 4051-4059.
[Prorok-Hamon 2005] Prorok-Hamon, M.; Notel, F.; Mathieu, S.; Langlet, C.; Fukuda, M.; El-Battari, A. N-glycans of core2 beta(1,6)-N-acetylglucosaminyltransferase-I (C2GnT-I) but not those of alpha(1,3)-fucosyltransferase-VII (FucT-VII) are required for the synthesis of functional P-selectin glycoprotein ligand-1 (PSGL-1): effects on P-, L- and E-selectin (2005), Biochem. J., 391, 491-502.
[Cabrera 2006] Cabrera, P.V.; Amano, M.; Mitoma, J.; Chan, J.; Said, J.; Fukuda, M.; Baum, L.G. Haploinsufficiency of C2GnT-I glycosyltransferase renders T lymphoma cells resistant to cell death (2006), Blood, 108, 2399-2406.
[Ben-Mahmud 2006] Ben-Mahmud, B.M.; Chan, W.H.; Abdulahad, R.M.; Datti, A.; Orlacchio, A.; Kohner, E.M.; Chibber, R. Clinical validation of a link between TNF-alpha and the glycosylation enzyme core 2 GlcNAc-T and the relationship of this link to diabetic retinopathy (2006), Diabetologia, 49, 2185-2191.
[Hagisawa 2005] Hagisawa, S.; Ohyama, C.; Takahashi, T.; Endoh, M.; Moriya, T.; Nakayama, J.; Arai, Y.; Fukuda, M. Expression of core 2 beta1,6-N-acetylglucosaminyltransferase facilitates prostate cancer progression (2005), Glycobiology, 15, 1016-1024.
[Falkenberg 2007] Falkenberg, V.R.; Fregien, N. Control of core 2 beta1,6 N-acetylglucosaminyltransferase-I transcription by Sp1 in lymphocytes and epithelial cells (2007), Glycoconj. J., 24, 511-519.
[Pak 2006] Pak, J.E.; Arnoux, P.; Zhou, S.; Sivarajah, P.; Satkunarajah, M.; Xing, X.; Rini, J.M. X-ray crystal structure of leukocyte type core 2 beta1,6-N-acetylglucosaminyltransferase. Evidence for a convergence of metal ion-independent glycosyltransferase mechanism (2006), J. Biol. Chem., 281, 26693-26701.
[Kikuchi 2005] Kikuchi, J.; Ozaki, H.; Nonomura, C.; Shinohara, H.; Iguchi, S.; Nojiri, H.; Hamada, H.; Kiuchi, A.; Nakamura, M. Transfection of antisense core 2 beta1,6-N-acetylglucosaminyltransferase-1 cDNA suppresses selectin ligand expression and tissue infiltration of B-cell precursor leukemia cells (2005), Leukemia, 19, 1934-1940.
[Valenzuela 2007] Valenzuela, H.F.; Pace, K.E.; Cabrera, P.V.; White, R.; Porvari, K.; Kaija, H.; Vihko, P.; Baum, L.G. O-glycosylation regulates LNCaP prostate cancer cell susceptibility to apoptosis induced by galectin-1 (2007), Cancer Res., 67, 6155-6162.
[Hashimoto 2007] Hashimoto, M.; Tan, S.; Mori, N.; Cheng, H.; Cheng, P.W. Mucin biosynthesis: molecular cloning and expression of mouse mucus-type core 2 beta1,6 N-acetylglucosaminyltransferase (2007), Glycobiology, 17, 994-1006.
[Julien 2007] Julien, S.; Grimshaw, M.J.; Sutton-Smith, M.; Coleman, J.; Morris, H.R.; Dell, A.; Taylor-Papadimitriou, J.; Burchell, J.M. Sialyl-Lewis(x) on P-selectin glycoprotein ligand-1 is regulated during differentiation and maturation of dendritic cells: a mechanism involving the glycosyltransferases C2GnT1 and ST3Gal I (2007), J. Immunol., 179, 5701-5710.
[Wang 2009] Wang, H.; Tang, R.; Zhang, W.; Amirikian, K.; Geng, Z.; Geng, J.; Hebbel, R.P.; Xia, L.; Marth, J.D.; Fukuda, M.; Katoh, S.; Huo, Y. Core2 1-6-N-glucosaminyltransferase-I is crucial for the formation of atherosclerotic lesions in apolipoprotein E-deficient mice (2009), Arterioscler. Thromb. Vasc. Biol., 29, 180-187.
[Brockhausen 2009] Brockhausen, I.; Dowler, T.; Paulsen, H. Site directed processing: role of amino acid sequences and glycosylation of acceptor glycopeptides in the assembly of extended mucin type O-glycan core 2 (2009), Biochim. Biophys. Acta, 1790, 1244-1257.
[Hatakeyama 2010] Hatakeyama, S.; Kyan, A.; Yamamoto, H.; Okamoto, A.; Sugiyama, N.; Suzuki, Y.; Yoneyama, T.; Hashimoto, Y.; Koie, T.; Yamada, S.; Saito, H.; Arai, Y.; Fukuda, M.; Ohyama, C. Core 2 N-acetylglucosaminyltransferase-1 expression induces aggressive potential of testicular germ cell tumor (2010), Int. J. Cancer, 127, 10521-10529.
[Wang 2008] Wang, J.; Shiratori, I.; Satoh, T.; Lanier, L.L.; Arase, H. An essential role of sialylated O-linked sugar chains in the recognition of mouse CD99 by paired Ig-like type 2 receptor (PILR) (2008), J. Immunol., 180, 1686-1693.
[Stone 2009] Stone, E.L.; Ismail, M.N.; Lee, S.H.; Luu, Y.; Ramirez, K.; Haslam, S.M.; Ho, S.B.; Dell, A.; Fukuda, M.; Marth, J.D. Glycosyltransferase function in core 2-type protein O glycosylation (2009), Mol. Cell. Biol., 29, 3770-3782.
[Nagaraj 2008] Nagaraj, S.; Neumann, J.; Winzen, B.; Frank, S.; Ziske, C.; Sievers, E.; Koch, N.; Schmidt-Wolf, I.G. Pancreas carcinoma antigen fused to invariant chain elicits T-cell response and tumor growth inhibition (2008), Pancreas, 37, 321-327.
[Schroeter 2012] Schroeter, M.F.; Ratsch, B.A.; Lehmann, J.; Baumgrass, R.; Hamann, A.; Syrbe, U. Differential regulation and impact of fucosyltransferase VII and core 2 beta1,6-N-acetyl-glycosaminyltransferase for generation of E- and P-selectin ligands in murine CD4+ T cells (2012), Immunology, 137, 294-304.
[Pak 2011] Pak, J.E.; Satkunarajah, M.; Seetharaman, J.; Rini, J.M. Structural and mechanistic characterization of leukocyte-type core 2 ?1,6-N-acetylglucosaminyltransferase: a metal-ion-independent GT-A glycosyltransferase (2011), J. Mol. Biol., 414, 798-811.
[Sato 2016] Sato, T.; Yoneyama, T.; Tobisawa, Y.; Hatakeyama, S.; Yamamoto, H.; Kojima, Y.; Mikami, J.; Mori, K.; Hashimoto, Y.; Koie, T.; Ohyama, C. Core 2 beta-1, 6-N-acetylglucosaminyltransferase-1 expression in prostate biopsy specimen is an indicator of prostate cancer aggressiveness (2016), Biochem. Biophys. Res. Commun., 470, 150-156.
[Rao 2016] Rao, C.; Janakiram, N.; Madka, V.; Kumar, G.; Scott, E.; Pathuri, G.; Bryant, T.; Kutche, H.; Zhang, Y.; Biddick, L.; Gali, H.; Zhao, Y.; Lightfoot, S.; Mohammed, A. Small-molecule inhibition of GCNT3 disrupts mucin biosynthesis and malignant cellular behaviors in pancreatic cancer (2016), Cancer Res., 76, 1965-1974.
[Tvaroska 2013] Tvaroska, I.; Kozmon, S.; Wimmerova, M.; Koca, J. A QM/MM investigation of the catalytic mechanism of metal-ion-independent core 2 beta1,6-N-acetylglucosaminyltransferase (2013), Chemistry, 19, 8153-8162.
[Gonzalez-Vallinas 2015] Gonzalez-Vallinas, M.; Vargas, T.; Moreno-Rubio, J.; Molina, S.; Herranz, J.; Cejas, P.; Burgos, E.; Aguayo, C.; Custodio, A.; Reglero, G.; Feliu, J.; Ramirez de Molina, A. Clinical relevance of the differential expression of the glycosyltransferase gene GCNT3 in colon cancer (2015), Eur. J. Cancer, 51, 1-8.
[Miyamoto 2013] Miyamoto, T.; Suzuki, A.; Asaka, R.; Ishikawa, K.; Yamada, Y.; Kobara, H.; Nakayama, J.; Shiozawa, T. Immunohistochemical expression of core 2 beta1,6-N-acetylglucosaminyl transferase 1 (C2GnT1) in endometrioid-type endometrial carcinoma: a novel potential prognostic factor (2013), Histopathology, 62, 986-993.
[Petrosyan 2015] Petrosyan, A.; Ali, M.F.; Cheng, P.W. Keratin 1 plays a critical role in Golgi localization of core 2 N-acetylglucosaminyltransferase M via interaction with its cytoplasmic tail (2015), J. Biol. Chem., 290, 6256-6269.
[Liu 2015] Liu, J.; Jin, C.; Cherian, R.M.; Karlsson, N.G.; Holgersson, J. O-glycan repertoires on a mucin-type reporter protein expressed in CHO cell pools transiently transfected with O-glycan core enzyme cDNAs (2015), J. Biotechnol., 199, 77-89.
[Kojima 2015] Kojima, Y.; Yoneyama, T.; Hatakeyama, S.; Mikami, J.; Sato, T.; Mori, K.; Hashimoto, Y.; Koie, T.; Ohyama, C.; Fukuda, M.; Tobisawa, Y. Detection of core2 beta-1,6-N-acetylglucosaminyltransferase in post-digital rectal examination urine is a reliable indicator for extracapsular extension of prostate cancer (2015), PLoS ONE, 10, e0138520.
[Tseng 2017] Tseng, T.H.; Lin, T.W.; Chen, C.Y.; Chen, C.H.; Lin, J.L.; Hsu, T.L.; Wong, C.H. Substrate preference and interplay of fucosyltransferase 8 and N-acetylglucosaminyltransferases (2017), J. Am. Chem. Soc., 139, 9431-9434 .
[Mardahl 2016] Mardahl, M.; Schroeter, M.F.; Engelbert, D.; Pink, M.; Sperandio, M.; Hamann, A.; Syrbe, U. Core 2 beta1,6-N-acetylglucosaminyltransferase-I, crucial for P-selectin ligand expression is controlled by a distal enhancer regulated by STAT4 and T-bet in CD4+ T helper cells 1 (2016), Mol. Immunol., 77, 132-140 .
[Sumardika 2018] Sumardika, I.W.; Youyi, C.; Kondo, E.; Inoue, Y.; Ruma, I.M.W.; Murata, H.; Kinoshita, R.; Yamamoto, K.I.; Tomida, S.; Shien, K.; Sato, H.; Yamauchi, A.; Futami, J.; Putranto, E.W.; Hibino, T.; Toyooka, S.; Nishibori, M.; Sakaguchi, M. beta-1,3-Galactosyl-O-glycosyl-glycoprotein beta-1,6-N-acetylglucosaminyltransferase 3 increases MCAM stability, which enhances S100A8/A9-mediated cancer motility (2018), Oncol. Res., 26, 431-444 .
[Fernandez 2018] Fernandez, L.P.; Sanchez-Martinez, R.; Vargas, T.; Herranz, J.; Martin-Hernandez, R.; Mendiola, M.; Hardisson, D.; Reglero, G.; Feliu, J.; Redondo, A.; Ramirez de Molina, A. The role of glycosyltransferase enzyme GCNT3 in colon and ovarian cancer prognosis and chemoresistance (2018), Sci. Rep., 8, 8485 .
[Liu 2020] Liu, J.; Zhang, Y.; Liu, W.; Zhang, Q.; Xiao, H.; Song, H.; Luo, B. MiR-BART1-5p targets core 2beta-1,6-acetylglucosaminyltransferase GCNT3 to inhibit cell proliferation and migration in EBV-associated gastric cancer (2020), Virology, 541, 63-74 .